Reaction: NAD+ + 3,6-Dichloro-cis-1,2-dihydroxycyclohexa-3,5-diene <-> NADH + H+ + 3,6-Dichlorocatechol (SABIO-RK)
Pathways: Chlorocyclohexane and chlorobenzene degradation; Degradation of aromatic compounds; Metabolic pathways; Microbial metabolism in diverse environments
KEGG Reaction: R05397